Pathway figure: Metabolic pathway analysis
Paper: Dietary Pleurotus citrinopileatus Polysaccharide Improves Growth Performance and Meat Quality Associated with Alterations of Gut Microbiota in Arbor Acre Broilers. Nannan Zhou, et al. Foods. 2024 Nov;13(21). PMC11545086, F2
Candidate Homo sapiens genes, from OCR of the figure and alias matching: ATP8A2, APRT, MFAP1, WDTC1, IMPA1, BRAP, KLHL41

Caption: Metabolic pathway analysis. (a) Metabolic pathway enrichment analysis. (b) Key metabolic pathways contributing to meat quality between CON and PCP groups; red arrows represent up−regulation, and the green represents down−regulation of metabolites compared to the CON group, black arrows indicate the direction of metabolic pathways, and blue dotted arrows indicate the next metabolic pathway
